Organism: Synechococcus sp. (strain JA-3-3Ab) (Cyanobacteria bacterium Yellowstone A-Prime)

Sub-pathway: N-acetyl-alpha-D-glucosamine 1-phosphate from alpha-D-glucosamine 6-phosphate (route II)
Step 2 of 2: Bifunctional protein GlmU, gene glmU (CYA_1151), UniProt Q2JVA4, EC 2.7.7.23, 2.3.1.157
  alpha-D-glucosamine 1-phosphate + acetyl-CoA = N-acetyl-alpha-D-glucosamine 1-phosphate + CoA + H(+) [RHEA:13725]
  N-acetyl-alpha-D-glucosamine 1-phosphate + UTP + H(+) = UDP-N-acetyl-alpha-D-glucosamine + diphosphate [RHEA:13509]
  Cofactors: Mg(2+)
  Location: Cytoplasm
  Evidence for the pathway: by sequence model

Sub-pathway: UDP-N-acetyl-alpha-D-glucosamine from N-acetyl-alpha-D-glucosamine 1-phosphate
Step 1 of 1: Bifunctional protein GlmU, gene glmU (CYA_1151), UniProt Q2JVA4, EC 2.7.7.23, 2.3.1.157
  alpha-D-glucosamine 1-phosphate + acetyl-CoA = N-acetyl-alpha-D-glucosamine 1-phosphate + CoA + H(+) [RHEA:13725]
  N-acetyl-alpha-D-glucosamine 1-phosphate + UTP + H(+) = UDP-N-acetyl-alpha-D-glucosamine + diphosphate [RHEA:13509]
  Cofactors: Mg(2+)
  Location: Cytoplasm
  Evidence for the pathway: by sequence model

Pathway: UDP-N-acetyl-alpha-D-glucosamine biosynthesis (nucleotide-sugar biosynthesis) in Synechococcus sp. (strain JA-3-3Ab) (Cyanobacteria bacterium Yellowstone A-Prime).
